MNXR143719: D-ribose-2,5-bisphosphate 2-phosphohydrolase

Reaction: alpha-D-ribofuranose 5-phosphate + phosphate = D-ribose 2,5-bisphosphate + 2 H(+) + H2O
Mass and charge balanced.
Compounds:
- alpha-D-ribofuranose 5-phosphate (MNXM1363910; chebi:18189), C5H11O8P, charge 0, SMILES O=P(O)(O)OC[C@H]1O[C@H](O)[C@H](O)[C@@H]1O
- phosphate (MNXM9; chebi:43474), HO4P, charge -2, SMILES [H]OP(=O)([O-])[O-]
- D-ribose 2,5-bisphosphate (MNXM145763; chebi:78345), C5H8O11P2, charge -4, SMILES O=P([O-])([O-])OC[C@H]1OC(O)[C@H](OP(=O)([O-])[O-])[C@@H]1O
- H(+) (MNXM1; mnx:PROTON), H, charge 1, SMILES [H+]
- H2O (WATER; mnx:WATER), H2O, charge 0, SMILES [H]O[H]
EC numbers: 3.1.4.57 (phosphoribosyl 1,2-cyclic phosphate 1,2-diphosphodiesterase)

The same reaction in each source database:
- KEGG R10973 (D-ribose-2,5-bisphosphate 2-phosphohydrolase): D-Ribose 2,5-bisphosphate + H2O <=> D-Ribose 5-phosphate + Orthophosphate
- MetaCyc RXN-14996: H2O + D-ribofuranose 2,5-bisphosphate => D-ribofuranose 5-phosphate + phosphate
- Rhea 41616: D-ribose 2,5-bisphosphate + H2O = D-ribose 5-phosphate + phosphate
- ModelSEED rxn47252: H2O + D-ribofuranose 2,5-bisphosphate = Phosphate + ribose-5-phosphate
